Pathway: protein glycosylation
Organism: Plecturocebus moloch (Dusky titi monkey) (Callicebus moloch)

Class: Protein modification

Member: Dolichyldiphosphatase 1, gene DOLPP1, UniProt B1MTH4, EC 3.6.1.43
  a di-trans,poly-cis-dolichyl diphosphate + H2O = a di-trans,poly-cis-dolichyl phosphate + phosphate + H(+) [RHEA:14385]
  Location: Endoplasmic reticulum membrane; Multi-pass membrane protein
